SBML model, repository matthiaskoenig/sbmlutils: 2D-BaseModel-PLOS2012.ode

XPP model
This model was converted from XPP ode format to SBML using sbmlutils-0.1.5a6.
# from Rho and Prescott, PLoS Comput Biol 2012 # to be run in XPP # standard 2-D model (see Fig 2) # gna corresponds to gfast; gk corresponds to gslow; gl corresponds to gleak
# DIFFERENTIAL EQUATIONS
dv/dt = (Istim-gna*minf(V)*(V-Vna)-gk*w*(V-VK)-gl*(V-Vl))/cap dw/dt = phi_w*(winf(V)-w)/tauw(V)
# FUNCTIONS AND PARAMETERS
minf(v)=.5*(1+tanh((v-beta_m)/gamma_m)) winf(v)=.5*(1+tanh((v-beta_w)/gamma_w))
tauw(v)=1/cosh((v-beta_w)/(2*gamma_w))
param Istim=0 param vna=50,vk=-100,vl=-70 param gk=20,gl=2,gna=20 param beta_m=-1.2,gamma_m=18 param beta_w=-13,gamma_w=10 # beta_w = -21 for transient spiking; beta_w = -13 for repetitive spiking param phi_w=.15 param cap=2
# INITIAL CONDITIONS V(0)=-70 w(0)=0.000025
# ALWAYS USE EULER! - Actually this is only true for noise @ total=10000,dt=.05,xlo=-100,xhi=60,ylo=-.125,yhi=.6,xp=v,yp=w @ meth=euler @ MAXSTOR=1000000,bounds=10000
done
This file has been produced by sbmlutils.
Copyright © 2017 Matthias Koenig
Redistribution and use of any part of this model, with or without modification, are permitted provided that the following conditions are met:
Redistributions of this SBML file must retain the above copyright notice, this list of conditions and the following disclaimer.
Redistributions in a different form must reproduce the above copyright notice, this list of conditions and the following disclaimer in the documentation and/or other materials provided with the distribution.


Rules and equations
- (variable not named in the file) = (Istim - gna * minf(V) * (V - Vna) - gk * w * (V - VK) - gl * (V - Vl)) / cap
- (variable not named in the file) = phi_w * (winf(V) - w) / tauw(V)
- (variable not named in the file) = 0.5 * (1 + tanh((v - beta_m) / gamma_m))
- (variable not named in the file) = 0.5 * (1 + tanh((v - beta_w) / gamma_w))
- (variable not named in the file) = 1 / cosh((v - beta_w) / (2 * gamma_w))

Functions
- max(x, y) = {x if x > y; otherwise y}
- min(x, y) = {x if x < y; otherwise y}
- heav(x) = {0 if x < 0; 0.5 if x = 0; 1 if x > 0}

Parameters
Istim = 0; vna = 50; vk = -100; vl = -70; gk = 20; gl = 2; gna = 20; beta_m = -1.2; gamma_m = 18; beta_w = -13; gamma_w = 10; phi_w = 0.15
cap = 2; V = -70; w = 2.5e-05